Compound: D-Tagaturonate
KEGG compound C00558
Also called: D-Tagaturonic acid

## Properties
* Formula: C6H10O7
* Exact mass: 194.0427
* Mol weight: 194.14

## Reactions
* D-Galacturonate <=> D-Tagaturonate (R01983, EC 5.3.1.12)
* D-Altronate + NAD+ <=> D-Tagaturonate + NADH + H+ (R02555, EC 1.1.1.58)
* D-Tagaturonate <=> D-Fructuronate (R11624, EC 5.1.2.7)
* 5-Dehydro-L-gluconate <=> D-Tagaturonate (R11772, EC 5.1.-.-)
* L-Galactonate + NAD+ <=> D-Tagaturonate + NADH + H+ (R12146, EC 1.1.1.414)

## Pathways
* Pentose and glucuronate interconversions (map00040)
* Ascorbate and aldarate metabolism (map00053)
* Inositol phosphate metabolism (map00562)
* Metabolic pathways (map01100)
* Microbial metabolism in diverse environments (map01120)

## Modules
* Galacturonate degradation, bacteria, galacturonate => pyruvate + glyceraldehyde-3P (M00631)

## Classification
* Compounds with biological roles > Carbohydrates > Monosaccharides > Sugar acids

## Cross-references
* PubChem: 3838
* ChEBI: 17886
* J-GLOBAL: J1.367.593G
